Gabrr3: innate immunity interactions
Curated in InnateDB. Organism: Mus musculus.

Stat4 interacts with Gabrr3 (transcriptional regulation; Gabrr3 dna). chromatin immunoprecipitation array, CD4-positive helper T cell, PMID 19710469